bromindione
Homo sapiens, Comparative Toxicogenomics Database, MeSH C010689

Interactions in context:
- bromindione inhibits the reaction [GSTP1 protein results in increased metabolism of 1-chloro-2,4-dinitrobenzene-glutathione conjugate] (PMID 23769903)
